Pathway: protein ubiquitination
Organism: Solanum lycopersicum (Tomato) (Lycopersicon esculentum)

Class: Protein modification

Member: DNA damage-binding protein 1, gene DDB1, UniProt Q6QNU4
  Location: Nucleus
  Function: Component of light signal transduction machinery. Involved in fruit pigmentation and fruit nutritional quality. Acts as a negative regulator of fruit pigmentation. Probably acts by participating in the CDD complex, a complex probably required to regulate the activity of ubiquitin conjugating enzymes. Repression of photomorphogenesis is probably mediated by ubiquitination and subsequent degradation of photomorphogenesis-promoting factors such as HY5.
Member: Ubiquitin-conjugating enzyme E2-17 kDa, UniProt P35135, EC 2.3.2.23
  S-ubiquitinyl-[E1 ubiquitin-activating enzyme]-L-cysteine + [E2 ubiquitin-conjugating enzyme]-L-cysteine = [E1 ubiquitin-activating enzyme]-L-cysteine + S-ubiquitinyl-[E2 ubiquitin-conjugating enzyme]-L-cysteine.
  Evidence for the pathway: by sequence model
